Drug: Potentilla discolor herb
KEGG drug D09475
Also called: Potentilla chinensis herb or root

Properties
  Source: Potentilla discolor, Potentilla chinensis

Efficacy
  Hemostatic

Classification
  Risk category of Japanese OTC drugs > Second-class OTC drugs > Crude drugs > Potentilla
  Risk category of Japanese OTC drugs > Third-class OTC drugs > Crude drugs > Potentilla
  Crude drugs > Dicot plants: rosids > Rosaceae (rose family)

Comment
  Rosaceae (rose family) Potentilla discolor herb (dried), Potentilla chinensis herb or root (dried)

Cross-references
  PubChem: 96026155
